Regulator: PML-RARalpha
Type: fusion protein
Organism: Homo sapiens
Identifier: SIGNOR-FP2

Targets:
1. PML-RARalpha (fusion protein) up-regulates the activity of AP1 (complex) (indirect). PMID 8415704
2. PML-RARalpha (fusion protein) up-regulates the activity of CCNA1. PMID 11090075
3. PML-RARalpha (fusion protein) up-regulates the activity of JUN. PMID 8415704
4. PML-RARalpha (fusion protein) up-regulates the activity of MYC. PMID 19855079
5. PML-RARalpha (fusion protein) up-regulates Proliferation (phenotype) (indirect). PMID 8394219
6. PML-RARalpha (fusion protein) down-regulates Differentiation (phenotype) (indirect). PMID 20966922, PMID 8394219
7. PML-RARalpha (fusion protein) up-regulates the activity of GATA2 by binding. PMID 10938104
8. PML-RARalpha (fusion protein) up-regulates the activity of NFY (complex) by binding. PMID 18025157
9. PML-RARalpha (fusion protein) up-regulates the activity of SP1 by binding. PMID 18025157
10. PML-RARalpha (fusion protein) increases the expression of CCNA1 by transcriptional regulation (indirect). PMID 11090075
11. PML-RARalpha (fusion protein) increases the expression of ID1 by transcriptional regulation (indirect). PMID 18025157
12. PML-RARalpha (fusion protein) increases the expression of ID2 by transcriptional regulation (indirect). PMID 18025157
13. PML-RARalpha (fusion protein) up-regulates the quantity of MYB by transcriptional regulation. PMID 30335887
14. PML-RARalpha (fusion protein) represses the expression of CEBPA by transcriptional regulation (indirect). PMID 19797526